Pathway: S-adenosyl-L-methionine biosynthesis
Organism: Geobacter sp. (strain M21)

Class: Amino-acid biosynthesis

Sub-pathway: S-adenosyl-L-methionine from L-methionine
Step 1 of 1: S-adenosylmethionine synthase, gene metK (GM21_2943), UniProt C6E2L2, EC 2.5.1.6
  L-methionine + ATP + H2O = S-adenosyl-L-methionine + phosphate + diphosphate [RHEA:21080]
  Cofactors: Mg(2+), K(+)
  Location: Cytoplasm
  Function: Catalyzes the formation of S-adenosylmethionine (AdoMet) from methionine and ATP. The overall synthetic reaction is composed of two sequential steps, AdoMet formation and the subsequent tripolyphosphate hydrolysis which occurs prior to release of AdoMet from the enzyme.
  Evidence for the pathway: by sequence model
